Caption: In each Fig are shown from left to right: normoxic and hypoxic fetus; normoxic and hypoxic newborn (NB); and normoxic and hypoxic adult. The Fig also demonstrates an overview of mitochondrial metabolism pathway. Upward red arrow means significantly (P < 0.05) higher for the noted comparison. Downward green arrow means significantly (P < 0.05) lower for the noted comparison. Upward and downward arrows together means approach significance (0.05 < P < 0.1). N = 8 in each group.
Paper: Metabolic Profiles in Ovine Carotid Arteries with Developmental Maturation and Long-Term Hypoxia. Ravi Goyal, et al. PLoS One. 2015;10(6):e0130739. PMC4482414, F4
Pathway figure: Metabolic Profiles in Ovine Carotid Arteries with Developmental Maturation and Long-Term Hypoxia
